Lysine Metabolism in Escherichia coli O157:H7 str. Sakai
Subsystem of iECs_1301, a genome-scale metabolic model of Escherichia coli O157:H7 str. Sakai. It holds 3 reactions and 3 genes.

reaction | equation | compartment | EC | gene rule | PMID
PPRDNDH: Piperideine dehydrogenase | 2 H2O + NAD+ + Piperideine → 5-Aminopentanoate + H+ + NADH | cytosol | 1.5.1 | ECs4003 | -
OXPTNDH: Glutarate-semialdehyde:NAD+ oxidoreductase | H2O + NAD+ + 5-Oxopentanoate ⇌ Glutarate + 2 H+ + NADH | cytosol | 1.2.1.20 | ECs3522 | -
GLCOAS: Glutaryl-CoA synthetase | ATP + CoA + Glutarate → ADP + Glutaryl-CoA mitochondria + Phosphate | cytosol | 6.2.1.6 | ECs0754 | -

Genes: ECs4003, ECs3522, ECs0754